Type: synthetic organic

Targets:
- phosphoinositide kinase, FYVE-type zinc finger containing [PIKFYVE] (inhibitor, inhibition; pIC50 7.8; human; PMID 23890009)
- phosphoinositide kinase, FYVE-type zinc finger containing [PIKFYVE] (inhibitor, inhibition; pKd 7.2; human; PMID 23890009)

Ligand: apilimod